# hsa-miR-4716-3p

Organism: Homo sapiens
Source: miRTarBase
Content: experimentally tested microRNA to target interactions; genes are those of the organism named

Weak evidence from HITS-CLIP, PMID 19536157 (2):
MYORG STK35

Weak evidence from HITS-CLIP, PMID 23313552 (3):
SETD1A, ENTREP3, ITGA3

Weak evidence from HITS-CLIP, PMID 24906430 (2):
- DNAJC15 (DnaJ heat shock protein family (Hsp40) member C15)
- SON (SON DNA and RNA binding protein)

Weak evidence from HITS-CLIP, PMID 27418678 (3):
- REEP3 (receptor accessory protein 3)
- KIF3B (kinesin family member 3B)
- NMNAT2 (nicotinamide nucleotide adenylyltransferase 2)

Weak evidence from PAR-CLIP, PMID 20371350 (9):
CC2D1B, DCAF7, DIPK2B, DNAJC24, IQSEC3, LINC02907, PHF21B, SESN3, THRA

Weak evidence from PAR-CLIP, PMID 21572407 (2):
TRIM44, EVI5L

Weak evidence from PAR-CLIP, PMID 22012620 (1):
RAB15

Weak evidence from PAR-CLIP, PMID 23446348 (1):
GLUL

Weak evidence from PAR-CLIP, PMID 23592263 (99):
SDK1, SORCS2, RGP1, HDLBP, PRRC2A, PLXND1, PABPN1, TIGD5, LRRC45, SLC26A9, AFF2, SP1, RPRD2, DUSP9, ADCY9, EPB41L1, SREBF1, TBL1XR1, SHMT2, WAC, AGO2, RNF157, UBA1, NXN, UBE4B,
ADO, CD55, CCDC77, TNPO2, WDTC1, MEX3A, NEUROD2, HMGXB4, ZNF34, GDF5-AS1, TSPYL4, SSTR1, C19orf53, PNPLA6, SPSB1, NLGN2, TOR2A, HHIP, MAT1A, NDUFA5, ERC1, CITED4, ITM2C, PDGFB, FGFR4,
GP5, PSMD3, RXRB, MICOS10-NBL1, LNPK, EMID1, KIAA2013, LDOC1, CRTC2, GABPB1, ITPRIP, LRRC58, BTG2, LYN, DTX2, KMT5A, CCL11, SNX19, AMER1, CALML3, DPH2, PARS2, ATXN7L3, PGPEP1, SUMO1,
TAGLN2, TARDBP, SNU13, IGF2BP3, BAZ2A, CNOT6L, BCL2L2-PABPN1, PLEKHA3, BDNF-AS, SPRY4, FN3K, ALPK3, SLC48A1, NBL1, FBXO40, QSOX2, HAND2, PSME3, GRINA, SRCIN1, PRRT2, POC1A, GATA6, SPNS1

Weak evidence from PAR-CLIP, PMID 23708386 (1):
- GDF11 (growth differentiation factor 11)

Weak evidence from PAR-CLIP, PMID 24398324 (1):
RBPJL

Weak evidence from PAR-CLIP, PMID 26701625 (40):
ADGRL1, AP1S1, ARL2, BICDL1, CBX6, CCND1, CDK16, CELF1, CERS2, DDA1, DUS2, EIF4G1, HDGF, HOXC8, HSP90AB1, HSP90B1, HSPG2, JADE2, LARP1, MPP2, MRPL44, MSN, NFIC, PIP4K2C, PPP1R9B,
PTPA, RAB11B, RNF40, SARS1, SCAMP2, SENP2, SETD5, SLC7A5, SMC1A, SRF, TGFBR3L, TOR4A, TRAPPC10, WEE1, ZBTB46

Weak evidence from PAR-CLIP, PMID 27292025 (3):
- FOXA1 (forkhead box A1)
- MDM4 (MDM4 regulator of p53)
- CCSER2 (coiled-coil serine rich protein 2)
